Organism: Shigella dysenteriae serotype 1 (strain Sd197)

Member: tRNA (guanine-N(7)-)-methyltransferase, gene trmB (SDY_3112), UniProt Q32C29, EC 2.1.1.33
  guanosine(46) in tRNA + S-adenosyl-L-methionine = N(7)-methylguanosine(46) in tRNA + S-adenosyl-L-homocysteine [RHEA:42708]
  Function: Catalyzes the formation of N(7)-methylguanine at position 46 (m7G46) in tRNA.
  Evidence for the pathway: by sequence model

Pathway: N(7)-methylguanine-tRNA biosynthesis (trna modification) in Shigella dysenteriae serotype 1 (strain Sd197).
